EC 3.2.1.21: beta-glucosidase (BRENDA) (part 1 of 32)
Reaction: Hydrolysis of terminal, non-reducing beta-D-glucosyl residues with release of beta-D-glucose
Class: Hydrolases > Glycosylases > Glycosidases, i.e. enzymes that hydrolyse O- and S-glycosyl compounds
Synonyms: 1,4-beta-glucosidase, 3BGlu6, 4BGlu12, A1, amygdalase, amygdalin hydrolase, amygdalinase, arbutinase, aryl beta-glucosidase, aryl-beta-D-glucosidase, aryl-beta-glucosidase, beta-1,6-glucosidase, beta-D-glucosidase, beta-D-glucosidase F1, beta-D-glucoside glucohydrolase, beta-Glcase, beta-Glu x, beta-glu1, beta-glu2, beta-glucosidase, beta-glucosidase 1, beta-glucosidase 6, beta-glucosidase B, beta-glucosidase C, beta-glucosidase I, beta-glucosidase II, beta-glucoside hydrolase, beta-GLYPI, betaG, betagly, BG, BG1, BGA, Bgl, BGL1, BGL1A, BGL1B, Bgl2, Bgl3, bgl3a, Bgl3B, BglA, BglB, BglC, Bglhi, BglHi2, BglI, BglII, BGLPf, BglT, BGlu1, BGLU21, BGLU22, BGLU23, Bglu3B, bgpA, BGs, BGX1, bifunctional beta-glucosidase/xylosidase, bifunctional exo-beta-glucosidase/N-acetyl-beta-glucosaminidase, Cba3, CBG, Cel3A, Cel3b, CelB, cellobiase, CGHII, cyanogenic beta-glucosidase, dalcochinase, Dhr1, dhurrinase-1, DV-BG, elaterase, emulsin, esculinase, F1, family-1 beta-glycosidase, FPG, GBA, GBA2, GBA3, gentiobiase, GH1 beta-glucosidase, GH3 beta-glucosidase, GI, GII, ginsenoside-hydrolyzing beta-D-glucosidase, Gl-2, Gl-3, Glu1, Glu1b, hCBG, HGT-BG, HiBgl3A, HiBgl3B, HiBgl3C, ICHG, iridoid beta-glucoside, isoflavone conjugate-hydrolyzing beta-glucosidase, J1, Klotho-related protein, KLrP, KNOUC202beta-gly, lactase, limarase, linamarase, linustatinase, LjBGD2, LjBGD4, LjBGD7, More, Novozyme 188, oligofurostanoside-specific beta-glucosidase, OsTAGG, p-nitrophenyl beta-glucosidase, PF0073, PGI, PGII, piceid-beta-D-glucosidase, primeverosidase, prunasin hydrolase, reCBG, RuBGX1, SA-bglu, salicilinase, salicinase, SbDhr1, Sde1394, SP188, SSO3039, SYNbglA, T-cell inhibitor, T1, Tpbgl, Tpen_1494, tuberonic acid glucoside (TAG)-hydrolyzing beta-glucosidase, tuberonic acid glucoside beta-glucosidase, Umbgl3B, vicianase, ZM-p60.1, ZmGlu1
KEGG pathways: Amino sugar and nucleotide sugar metabolism; Biosynthesis of secondary metabolites; Cyanoamino acid metabolism; Galactose metabolism; Phenylpropanoid biosynthesis; Sphingolipid metabolism; Starch and sucrose metabolism
MetaCyc pathways: DIMBOA-glucoside activation; alpha-tomatine degradation; amygdalin and prunasin degradation; biochanin A conjugates interconversion; cellulose degradation I (cellulosome); cellulose degradation II (fungi); chitin degradation II (Vibrio); chitin degradation III (Serratia); coniferin metabolism; coumarin biosynthesis (via 2-coumarate); cyclobis-(1rarr6)-alpha-nigerosyl degradation; daidzein conjugates interconversion; daidzin and daidzein degradation; dhurrin degradation; esculetin modification; firefly bioluminescence; formononetin conjugates interconversion; genistein conjugates interconversion; ginsenoside degradation III; lactose degradation III; linamarin degradation; linustatin bioactivation; lotaustralin degradation; neolinustatin bioactivation; phenylethanol glycoconjugate biosynthesis; quercetin glucoside degradation (Allium); rutin degradation (plants); starch degradation I; sucrose degradation III (sucrose invertase); sucrose degradation V (sucrose alpha-glucosidase); superpathway of scopolin and esculin biosynthesis; taxiphyllin bioactivation
BRENDA pathways: cellulose degradation; ginsenoside metabolism; metabolism of disaccharids

Protein in Aspergillus niger: studied in [Abdel-Naby 1999, Ohnishi 1998, Rashid 1997, McCleary 1988, Dekker 1985, Wiseman 1982, Decker 2000, Seidle 2004, Barbagallo 2004, Seidle 2006, Hu 2008, Chauve 2010, Thongpoo 2013, Sorensen 2013, Singhania 2013, Espinoza-Sanchez 2016]; novozym 188 [Calsavara 2001]; bgl1 (Q9P8F4) [Murray 2004]; A0A075EKG1 [Ali 2016]
Reaction and mechanism in Aspergillus niger: celloheptaose + 6 H2O = 7 beta-D-glucose (Trp49 is important for transglucosylation catalytic activity) [Seidle 2006]
Natural substrates and products in Aspergillus niger: 4-O-beta-D-galactopyranosyl-D-glucose + H2O -> beta-D-galactose + D-glucose (low activity) [Abdel-Naby 1999]; 4-O-beta-D-galactopyranosyl-D-glucose + H2O -> beta-D-galactose + D-glucose (lactose) [Abdel-Naby 1999]; 4-O-beta-D-glucopyranosyl-D-glucose + H2O <=> beta-D-glucose + D-glucose (cellobiose; product: additional product: cellotetraose as the product of transglycosylation) [Abdel-Naby 1999]; dextran + H2O -> beta-D-glucose + ? (very low activity) [Abdel-Naby 1999]; starch + H2O -> beta-D-glucose + ? (low activity) [Abdel-Naby 1999]; xylan + H2O -> beta-D-glucose + ? (very low activity) [Abdel-Naby 1999]; 4-O-beta-D-glucopyranosyl-D-glucose + H2O -> beta-D-glucose + D-glucose (cellobiose) [Ohnishi 1998, McCleary 1988, Dekker 1985, Wiseman 1982]; 4-O-beta-D-glucopyranosyl-D-glucose + H2O -> beta-D-glucose + D-glucose (hydrophobic-driven binding of the glucose residue at subsite 2 of 2 main binding-modes of beta-glucosidase) [Ohnishi 1998]; (1-4)-beta-D-glucosyl-D-mannobiose + H2O -> beta-D-glucose + D-mannobiose [McCleary 1988]; (1-4)-beta-D-glucosyl-D-mannose + H2O -> beta-D-glucose + D-mannose [McCleary 1988]; 2-O-beta-D-glucopyranosyl-D-glucopyranose + H2O -> beta-D-glucose + D-glucose (sophorose) [McCleary 1988]; 3(2)-beta-D-glucosyl-D-cellobiose + H2O -> beta-D-glucose + D-cellobiose [McCleary 1988]; 3-O-beta-cellobiosyl-D-glucose + H2O -> beta-D-glucose + D-cellobiose [McCleary 1988]; 3-O-beta-cellotriosyl-D-glucose + H2O -> beta-D-glucose + D-cellotriose [McCleary 1988]; 6-O-beta-D-glucopyranosyl-D-glucose + H2O -> beta-D-glucose + D-glucose (gentiobiose) [McCleary 1988]; cellopentaose + 4 H2O -> 5 D-glucose [McCleary 1988]; cellotetraose + 3 H2O -> 4 D-glucose [McCleary 1988]; cellotriose + 2 H2O -> 3 D-glucose [McCleary 1988]; gentiotriose + 2 H2O -> 3 D-glucose [McCleary 1988]; starch + H2O -> beta-D-glucose + ? [Wiseman 1982]; cellobiose + H2O -> 2 beta-D-glucose [Calsavara 2001, Seidle 2006, Thongpoo 2013]; lactose + H2O -> D-glucose + D-galactose [Singhania 2013]; wheat bran + H2O -> ? [Singhania 2013]
Substrates and products in Aspergillus niger: 4-nitrophenyl beta-D-galactoside + H2O -> 4-nitrophenol + beta-D-galactose (low activity) [Abdel-Naby 1999]; 4-nitrophenyl beta-D-glucopyranoside + H2O -> 4-nitrophenol + D-glucopyranose (best substrate) [Abdel-Naby 1999]; 4-nitrophenyl beta-D-xylopyranoside + H2O -> 4-nitrophenol + beta-D-xylose (low activity) [Abdel-Naby 1999, McCleary 1988, Wiseman 1982]; carboxymethyl-cellulose + H2O -> beta-D-glucose + ? (low activity) [Abdel-Naby 1999]; (4-hydroxyphenyl)-beta-D-glucopyranoside + H2O -> 4-hydroxyphenol + beta-D-glucopyranose (arbutin) [Ohnishi 1998, McCleary 1988, Wiseman 1982]; 2-nitrophenyl beta-D-glucopyranoside + H2O -> 2-nitrophenol + D-glucopyranose [Ohnishi 1998]; 4-nitrophenyl beta-D-glucopyranoside + H2O -> 4-nitrophenol + D-glucopyranose [Ohnishi 1998, Rashid 1997, McCleary 1988, Dekker 1985, Wiseman 1982, Chauve 2010, Sorensen 2013]; benzyl-beta-D-glucopyranoside + H2O -> benzyl alcohol + beta-D-glucopyranose [Ohnishi 1998]; (2-hydroxymethylphenyl)-beta-D-glucopyranoside + H2O -> 2-hydroxymethylphenol + beta-D-glucose (salicin) [McCleary 1988]; 2-nitrophenyl beta-D-galactopyranoside + H2O -> 2-nitrophenol + beta-D-galactopyranose (very low activity) [McCleary 1988]; 2-nitrophenyl beta-D-xylopyranoside + H2O -> 2-nitrophenol + beta-D-xylopyranose (very low activity) [McCleary 1988]; 4-nitrophenyl beta-D-mannopyranoside + H2O -> 4-nitrophenol + beta-D-mannopyranose (very low activity) [McCleary 1988]; esculin + H2O -> beta-D-glucose + 6,7-dihydroxycoumarin [McCleary 1988]; gentiobiose + H2O -> 2 beta-D-glucose [McCleary 1988, Seidle 2004, Seidle 2006]; methyl-beta-D-glucoside + H2O -> beta-D-glucose + methanol (low activity) [McCleary 1988]; methyl-beta-D-glucoside + H2O -> beta-D-glucose + methanol [Wiseman 1982]; p-nitrophenyl-beta-D-glucopyranoside + H2O -> p-nitrophenol + beta-D-glucose [Decker 2000]; 4-O-gentiobiosyl-glucose + H2O -> ? [Seidle 2004]; cellobiose + H2O -> 2 beta-D-glucose (Bgs also has transglucosidic activity) [Seidle 2004]; cellopentaose + H2O -> cellotetraose + beta-D-glucose [Seidle 2004]; cellotetraose + H2O -> cellotriose + D-glucose [Seidle 2004]; cellotriose + H2O -> cellobiose + beta-D-glucose [Seidle 2004]; isotrehalose + H2O -> beta-D-glucose [Seidle 2004]; laminaribiose + H2O -> 2 beta-D-glucose [Seidle 2004]; o-nitrophenyl-beta-D-glucopyranose + H2O -> o-nitrophenol + beta-D-glucose [Seidle 2004]; p-nitrophenyl-beta-D-glucopyranose + H2O -> p-nitrophenol + beta-D-glucose [Seidle 2004]
Substrates and products in Aspergillus niger: sophorose + H2O -> 2 beta-D-glucose [Seidle 2004]; 4-nitrophenyl beta-D-glucopyranoside + H2O -> 4-nitrophenol + beta-D-glucose (hydrolysis of beta-linkages) [Barbagallo 2004]; 4-nitrophenyl beta-D-glucopyranoside + H2O -> 4-nitrophenol + D-glucose [Murray 2004]; 4-nitrophenyl beta-D-glucopyranoside + H2O -> 4-nitrophenol + beta-D-glucopyranose [Murray 2004]; 4-nitrophenyl beta-D-glucopyranoside + H2O -> 4-nitrophenol + beta-D-glucose [Seidle 2006, Ali 2016]; cellopentaose + H2O -> 5 D-glucose [Seidle 2006]; cellotetraose + 3 H2O -> 4 beta-D-glucose [Seidle 2006]; cellotriose + H2O -> 3 D-glucose [Seidle 2006]; the enzyme shows transglucosylation activity involving Trp49, overview [Seidle 2006]; ginsenoside Rb1 + 3 H2O -> (3beta,5xi,6alpha,12beta,13xi)-3,6,12-trihydroxydammar-24-en-20-yl beta-D-glucopyranoside + 3 beta-D-glucose [Hu 2008]; cellobiose + H2O -> 2 beta-D-glucose [Chauve 2010, Sorensen 2013]; 2,4-dinitrophenyl beta-D-glucoside + H2O -> ? [Thongpoo 2013]; 4-nitrophenyl beta-D-glucoside + H2O -> 4-nitrophenol + beta-D-glucose [Thongpoo 2013]; 4-nitrophenyl beta-D-fucopyranoside + H2O -> 4-nitrophenol + beta-D-fucose [Ali 2016]; no marked activity with conjugates of lactose, mannose and xylose [Ali 2016]
Metals and ions in Aspergillus niger: Ca2+ (stimulation of cellobiases B and C at 5-10 mM) [Abdel-Naby 1999]; Co2+ (stimulation for cellobiase A at 5-10 mM) [Abdel-Naby 1999]; Mg2+ (stimulation of cellobiase A at 5-10 mM) [Abdel-Naby 1999]; NaCl (24% activation at 0.1 mM) [Rashid 1997]
Inhibitors (-) in Aspergillus niger: Ba2+ (slight inhibition at 5-10 mM) [Abdel-Naby 1999]; Cd2+ (slight inhibition at 5-10 mM) [Abdel-Naby 1999]; Cu2+ (slight inhibition at 5-10 mM) [Abdel-Naby 1999]; Hg2+ (complete inhibition at 5 mM) [Abdel-Naby 1999]; Iodine (complete inactivation at 5 mM) [Abdel-Naby 1999]; Zn2+ (slight inhibition at 5-10 mM) [Abdel-Naby 1999]; NaCl (inhibition above 100 mM) [Rashid 1997]; beta-D-glucose (partially competitive, Ki: 3 mM) [Dekker 1985]; beta-D-glucose [Wiseman 1982]; D-glucose [Decker 2000, Seidle 2004, Barbagallo 2004]; p-nitrophenyl-beta-D-glucopyranoside (minimal substrate inhibition above 1.5 mM) [Decker 2000]; cellobiose [Seidle 2004]; cellotriose [Seidle 2004]; D-allose [Seidle 2004]; D-galactose [Seidle 2004]; D-gluconolactone [Seidle 2004]; D-mannose [Seidle 2004]; D-xylose [Seidle 2004]; gentiobiose [Seidle 2004]; maltose [Seidle 2004]; D-fructose [Barbagallo 2004]; ethanol (inhibition at ethanol concentration below 10%) [Barbagallo 2004]; cellobiose (competitive inhibition of wild-type and mutant enzymes) [Seidle 2006]; D-gluconolactone (competitive inhibition of wild-type enzyme and mutant W49A) [Seidle 2006]; D-glucose (competitive inhibition of wild-type and mutant enzymes) [Seidle 2006]; gentiobiose (competitive inhibition of wild-type enzyme and mutant W49A) [Seidle 2006]; D-glucose (competitive inhibition) [Chauve 2010]; Sodium azide (about 50% reduced activity at 500 mM) [Thongpoo 2013]; the enzyme is D-glucose-resistant showing 92% activity retension at 250 mM D-glucose [Singhania 2013]
Ki in Aspergillus niger: 3.4 mM for D-glucose (30°C, pH 5.0) [Decker 2000]; 0.4 mM for cellotriose (25°C, pH 4.5) [Seidle 2004]; 0.4 mM for D-gluconolactone (25°C, pH 4.5) [Seidle 2004]; 3 mM for D-glucose (25°C, pH 4.5) [Seidle 2004]; 3.3 mM for cellobiose (25°C, pH 4.5) [Seidle 2004]; 4.7 mM for gentiobiose (25°C, pH 4.5) [Seidle 2004]; 260 mM for D-mannose (25°C, pH 4.5) [Seidle 2004]; 260 mM for D-allose (25°C, pH 4.5) [Seidle 2004]; 320 mM for maltose (25°C, pH 4.5) [Seidle 2004]; 340 mM for D-xylose (25°C, pH 4.5) [Seidle 2004]; 670 mM for D-galactose (25°C, pH 4.5) [Seidle 2004]; 0.2 mM for D-gluconolactone (pH 4.5, 25°C, recombinant mutant W49A) [Seidle 2006]; 0.4 mM for D-gluconolactone (pH 4.5, 25°C, recombinant wild-type enzyme) [Seidle 2006]; 1.1 mM for cellobiose (pH 4.5, 25°C, recombinant mutant W49D) [Seidle 2006]; 1.2 mM for cellobiose (pH 4.5, 25°C, recombinant mutant W49N) [Seidle 2006]; 1.3 mM for cellobiose (pH 4.5, 25°C, recombinant mutant W49G) [Seidle 2006]; 1.4 mM for cellobiose (pH 4.5, 25°C, recombinant mutant W49A) [Seidle 2006]; 1.6 mM for cellobiose (pH 4.5, 25°C, recombinant mutants W49N and W49G) [Seidle 2006]; 1.8 mM for gentiobiose (pH 4.5, 25°C, recombinant mutant W49A) [Seidle 2006]; 1.8 mM for cellobiose (pH 4.5, 25°C, recombinant wild-type enzyme and mutant W49A) [Seidle 2006]; 1.9 mM for cellobiose (pH 4.5, 25°C, recombinant mutant W49D) [Seidle 2006]; 3 mM for D-glucose (pH 4.5, 25°C, recombinant wild-type enzyme) [Seidle 2006]; 4.8 mM for gentiobiose (pH 4.5, 25°C, recombinant wild-type enzyme) [Seidle 2006]; 2.7 mM for D-glucose (using 4-nitrophenyl-beta-D-glucopyranoside as substrate, in 50 mM citrate buffer, pH 4.8, at 50°C) [Chauve 2010]; 3.4 mM for D-glucose (using cellobiose as substrate, in 50 mM citrate buffer, pH 4.8, at 50°C) [Chauve 2010]
KM in Aspergillus niger: 0.9 mM for cellobiose (for cellobiase A) [Abdel-Naby 1999]; 1 mM for cellobiose (for cellobiase C) [Abdel-Naby 1999]; 1.36 mM for cellobiose (cellobiase B) [Abdel-Naby 1999]; 1.4 mM for 2-Nitrophenyl-beta-D-glucopyranoside [Abdel-Naby 1999]; 0.57 mM for 4-nitrophenyl-beta-D-glucopyranoside (hydrophobicity of the aglycon in the 4-position takes a substantial role in the binding of the substrate at subsite 2 of the 2 main binding-modes) [Ohnishi 1998]; 0.85 mM for cellobiose [Ohnishi 1998]; 2.1 mM for 4-hydroxyphenyl-beta-D-glucopyranoside (hydrophobicity of the aglycon takes a substantial role in the binding of the substrate at subsite 2 of the 2 main binding-modes) [Ohnishi 1998]; 3.5 mM for benzyl-beta-D-glucopyranoside (hydrophobicity of the aglycon takes a substantial role in the binding of the substrate at subsite 2 of the 2 main binding-modes) [Ohnishi 1998]; 1.1 mM for 4-nitrophenyl-beta-D-glucopyranoside [Rashid 1997]; 0.5 mM for cellotriose [McCleary 1988]; 0.51 mM for cellotetraose [McCleary 1988]; 0.8 mM for 4-nitrophenyl-beta-D-glucopyranoside [McCleary 1988]; 1.88 mM for gentiobiose [McCleary 1988]; 1.89 mM for cellobiose [McCleary 1988]; 1.03 mM for 4-nitrophenyl-beta-D-glucopyranoside [Dekker 1985]; 5.63 mM for cellobiose [Dekker 1985]; 0.64 mM for p-nitrophenyl-beta-D-glucopyranoside (30°C, pH 4.6) [Decker 2000]; 0.3 mM for cellotetraose (25°C, pH 4.5) [Seidle 2004]; 0.4 mM for cellopentaose (25°C, pH 4.5) [Seidle 2004]; 0.5 mM for cellotriose (25°C, pH 4.5) [Seidle 2004]; 1 mM for p-nitrophenyl-beta-D-glucopyranoside (25°C, pH 4.5) [Seidle 2004]; 1.3 mM for gentiobiose (25°C, pH 4.5) [Seidle 2004]; 1.5 mM for laminaribose (25°C, pH 4.5) [Seidle 2004]; 1.5 mM for 4-O-gentiobiosyl-glucose (25°C, pH 4.5) [Seidle 2004]; 2.7 mM for cellobiose (25°C, pH 4.5) [Seidle 2004]; 3.2 mM for o-nitrophenyl-beta-D-glucopyranoside (25°C, pH 4.5) [Seidle 2004]; 3.9 mM for sophorose (25°C, pH 4.5) [Seidle 2004]; 4.6 mM for isotrehalose (25°C, pH 4.5) [Seidle 2004]; the enzyme does not follow Michaelis-Menten kinetics [Barbagallo 2004]; 0.18 mM for 4-nitrophenyl beta-D-glucopyranoside (pH 5.0, 72°C, recombinant enzyme) [Murray 2004]; kinetics of hydrolytic activity of mutant enzymes and of transglucosylation activities of recombinant wild-type and mutant enzymes, overview [Seidle 2006]; 0.27 mM for cellotetraose (pH 4.5, 25°C, recombinant wild-type enzyme) [Seidle 2006]; 0.33 mM for cellopentaose (pH 4.5, 25°C, recombinant wild-type enzyme) [Seidle 2006]
KM in Aspergillus niger: 0.52 mM for cellotriose (pH 4.5, 25°C, recombinant wild-type enzyme) [Seidle 2006]; 1.5 mM for 4-nitrophenyl-beta-D-glucopyranoside (pH 4.5, 25°C, recombinant wild-type enzyme) [Seidle 2006]; 2.2 mM for gentiobiose (pH 4.5, 25°C, recombinant wild-type enzyme) [Seidle 2006]; 2.7 mM for cellobiose (pH 4.5, 25°C, recombinant wild-type enzyme) [Seidle 2006]; 0.57 mM for 4-nitrophenyl-beta-D-glucopyranoside (in 50 mM citrate buffer, pH 4.8, at 50°C) [Chauve 2010]; 0.88 mM for cellobiose (in 50 mM citrate buffer, pH 4.8, at 50°C) [Chauve 2010]; 0.015 mM for 2,4-dinitrophenyl beta-D-glucoside (mutant enzyme E490A, in 0.1 M sodium acetate, pH 6.0, at 40°C) [Thongpoo 2013]; 0.1 mM for 2,4-dinitrophenyl beta-D-glucoside (mutant enzyme E490A, in 0.1 M sodium acetate, pH 4.0, at 40°C) [Thongpoo 2013]; 0.26 mM for 2,4-dinitrophenyl beta-D-glucoside (wild type enzyme, in 0.1 M sodium acetate, pH 6.0, at 40°C) [Thongpoo 2013]; 0.44 mM for 4-nitrophenyl beta-D-glucoside (mutant enzyme D496A, in 0.1 M sodium acetate, pH 4.0, at 40°C) [Thongpoo 2013]; 0.49 mM for 2,4-dinitrophenyl beta-D-glucoside (wild type enzyme, in 0.1 M sodium acetate, pH 4.0, at 40°C) [Thongpoo 2013]; 0.54 mM for 4-nitrophenyl beta-D-glucoside (wild type enzyme, in 0.1 M sodium acetate, pH 4.0, at 40°C) [Thongpoo 2013]; 0.55 mM for 4-nitrophenyl beta-D-glucoside (mutant enzyme D487A, in 0.1 M sodium acetate, pH 4.0, at 40°C) [Thongpoo 2013]; 0.57 mM for cellobiose (mutant enzyme D496A, in 0.1 M sodium acetate, pH 4.0, at 40°C) [Thongpoo 2013]; 0.64 mM for 4-nitrophenyl beta-D-glucoside (mutant enzyme D463A, in 0.1 M sodium acetate, pH 4.0, at 40°C) [Thongpoo 2013]; 0.97 mM for 4-nitrophenyl beta-D-glucoside (mutant enzyme D501A, in 0.1 M sodium acetate, pH 4.0, at 40°C) [Thongpoo 2013]; 1 mM for cellobiose (mutant enzyme D463A, in 0.1 M sodium acetate, pH 4.0, at 40°C) [Thongpoo 2013]; 1.02 mM for cellobiose (mutant enzyme E490A, in 0.1 M sodium acetate, pH 4.0, at 40°C) [Thongpoo 2013]; 1.03 mM for cellobiose (mutant enzyme D487A, in 0.1 M sodium acetate, pH 4.0, at 40°C) [Thongpoo 2013]; 1.11 mM for cellobiose (wild type enzyme, in 0.1 M sodium acetate, pH 4.0, at 40°C) [Thongpoo 2013]; 1.36 mM for cellobiose (mutant enzyme D501A, in 0.1 M sodium acetate, pH 4.0, at 40°C) [Thongpoo 2013]; 6.09 mM for 4-nitrophenyl beta-D-glucoside (mutant enzyme E490A, in 0.1 M sodium acetate, pH 4.0, at 40°C) [Thongpoo 2013]; 3.11 mM for 4-nitrophenyl beta-D-glucopyranoside (pH and temperature not specified in the publication) [Sorensen 2013]
kcat in Aspergillus niger: 66.7 s-1 for 4-nitrophenyl-beta-D-glucopyranoside [Rashid 1997]; 4000 s-1 for 4-nitrophenyl beta-D-glucopyranoside (pH 5.0, 72°C, recombinant enzyme) [Murray 2004]; 2-3.7 s-1 for cellotriose (pH 4.5, 25°C, recombinant wild-type enzyme) [Seidle 2006]; 51.7 s-1 for cellopentaose (pH 4.5, 25°C, recombinant wild-type enzyme) [Seidle 2006]; 54.7 s-1 for cellotetraose (pH 4.5, 25°C, recombinant wild-type enzyme) [Seidle 2006]; 70 s-1 for gentiobiose (pH 4.5, 25°C, recombinant wild-type enzyme) [Seidle 2006]; 85.1 s-1 for cellotriose (pH 4.5, 25°C, recombinant wild-type enzyme) [Seidle 2006]; 89 s-1 for 4-nitrophenyl-beta-D-glucopyranoside (pH 4.5, 25°C, recombinant wild-type enzyme) [Seidle 2006]; 103 s-1 for cellobiose (pH 4.5, 25°C, recombinant wild-type enzyme) [Seidle 2006]; 26.37 s-1 for 4-nitrophenyl-beta-D-glucopyranoside (in 50 mM citrate buffer, pH 4.8, at 50°C) [Chauve 2010]; 31.62 s-1 for cellobiose (in 50 mM citrate buffer, pH 4.8, at 50°C) [Chauve 2010]; 0.001 s-1 for cellobiose (mutant enzyme E490A, in 0.1 M sodium acetate, pH 4.0, at 40°C) [Thongpoo 2013]; 0.32 s-1 for 4-nitrophenyl beta-D-glucoside (mutant enzyme E490A, in 0.1 M sodium acetate, pH 4.0, at 40°C) [Thongpoo 2013]; 0.34 s-1 for 2,4-dinitrophenyl beta-D-glucoside (mutant enzyme E490A, in 0.1 M sodium acetate, pH 6.0, at 40°C) [Thongpoo 2013]; 2.12 s-1 for 2,4-dinitrophenyl beta-D-glucoside (mutant enzyme E490A, in 0.1 M sodium acetate, pH 4.0, at 40°C) [Thongpoo 2013]; 47.3 s-1 for cellobiose (mutant enzyme D501A, in 0.1 M sodium acetate, pH 4.0, at 40°C) [Thongpoo 2013]; 67.4 s-1 for cellobiose (wild type enzyme, in 0.1 M sodium acetate, pH 4.0, at 40°C) [Thongpoo 2013]; 71 s-1 for 2,4-dinitrophenyl beta-D-glucoside (wild type enzyme, in 0.1 M sodium acetate, pH 6.0, at 40°C) [Thongpoo 2013]; 78.3 s-1 for cellobiose (mutant enzyme D496A, in 0.1 M sodium acetate, pH 4.0, at 40°C) [Thongpoo 2013]; 78.4 s-1 for cellobiose (mutant enzyme D463A, in 0.1 M sodium acetate, pH 4.0, at 40°C) [Thongpoo 2013]; 87.7 s-1 for cellobiose (mutant enzyme D487A, in 0.1 M sodium acetate, pH 4.0, at 40°C) [Thongpoo 2013]; 104 s-1 for 4-nitrophenyl beta-D-glucoside (mutant enzyme D501A, in 0.1 M sodium acetate, pH 4.0, at 40°C) [Thongpoo 2013]; 141 s-1 for 4-nitrophenyl beta-D-glucoside (mutant enzyme D496A, in 0.1 M sodium acetate, pH 4.0, at 40°C) [Thongpoo 2013]; 141 s-1 for 4-nitrophenyl beta-D-glucoside (wild type enzyme, in 0.1 M sodium acetate, pH 4.0, at 40°C) [Thongpoo 2013]
kcat in Aspergillus niger: 160 s-1 for 4-nitrophenyl beta-D-glucoside (mutant enzyme D463A, in 0.1 M sodium acetate, pH 4.0, at 40°C) [Thongpoo 2013]; 163 s-1 for 4-nitrophenyl beta-D-glucoside (mutant enzyme D487A, in 0.1 M sodium acetate, pH 4.0, at 40°C) [Thongpoo 2013]; 422 s-1 for 2,4-dinitrophenyl beta-D-glucoside (wild type enzyme, in 0.1 M sodium acetate, pH 4.0, at 40°C) [Thongpoo 2013]
kcat/KM in Aspergillus niger: 0.001 mM-1 s-1 for cellobiose (mutant enzyme E490A, in 0.1 M sodium acetate, pH 4.0, at 40°C) [Thongpoo 2013]; 0.05 mM-1 s-1 for 4-nitrophenyl beta-D-glucoside (mutant enzyme E490A, in 0.1 M sodium acetate, pH 4.0, at 40°C) [Thongpoo 2013]; 21.2 mM-1 s-1 for 2,4-dinitrophenyl beta-D-glucoside (mutant enzyme E490A, in 0.1 M sodium acetate, pH 4.0, at 40°C) [Thongpoo 2013]; 22.6 mM-1 s-1 for 2,4-dinitrophenyl beta-D-glucoside (mutant enzyme E490A, in 0.1 M sodium acetate, pH 6.0, at 40°C) [Thongpoo 2013]; 34.7 mM-1 s-1 for cellobiose (mutant enzyme D501A, in 0.1 M sodium acetate, pH 4.0, at 40°C) [Thongpoo 2013]; 60.6 mM-1 s-1 for cellobiose (wild type enzyme, in 0.1 M sodium acetate, pH 4.0, at 40°C) [Thongpoo 2013]; 78.7 mM-1 s-1 for cellobiose (mutant enzyme D463A, in 0.1 M sodium acetate, pH 4.0, at 40°C) [Thongpoo 2013]; 85.2 mM-1 s-1 for cellobiose (mutant enzyme D487A, in 0.1 M sodium acetate, pH 4.0, at 40°C) [Thongpoo 2013]; 107 mM-1 s-1 for 4-nitrophenyl beta-D-glucoside (mutant enzyme D501A, in 0.1 M sodium acetate, pH 4.0, at 40°C) [Thongpoo 2013]; 138 mM-1 s-1 for cellobiose (mutant enzyme D496A, in 0.1 M sodium acetate, pH 4.0, at 40°C) [Thongpoo 2013]; 249 mM-1 s-1 for 4-nitrophenyl beta-D-glucoside (mutant enzyme D463A, in 0.1 M sodium acetate, pH 4.0, at 40°C) [Thongpoo 2013]; 263 mM-1 s-1 for 4-nitrophenyl beta-D-glucoside (wild type enzyme, in 0.1 M sodium acetate, pH 4.0, at 40°C) [Thongpoo 2013]; 273 mM-1 s-1 for 2,4-dinitrophenyl beta-D-glucoside (wild type enzyme, in 0.1 M sodium acetate, pH 6.0, at 40°C) [Thongpoo 2013]; 297 mM-1 s-1 for 4-nitrophenyl beta-D-glucoside (mutant enzyme D487A, in 0.1 M sodium acetate, pH 4.0, at 40°C) [Thongpoo 2013]; 321 mM-1 s-1 for 4-nitrophenyl beta-D-glucoside (mutant enzyme D496A, in 0.1 M sodium acetate, pH 4.0, at 40°C) [Thongpoo 2013]; 863 mM-1 s-1 for 2,4-dinitrophenyl beta-D-glucoside (wild type enzyme, in 0.1 M sodium acetate, pH 4.0, at 40°C) [Thongpoo 2013]
Specific activity in Aspergillus niger: 119.3 µmol/min/mg (cellobiase B) [Abdel-Naby 1999]; 140.4 µmol/min/mg (cellobiase C) [Abdel-Naby 1999]; 184.1 µmol/min/mg (cellobiase A) [Abdel-Naby 1999]; 41.9 µmol/min/mg [Rashid 1997]; 52.8 µmol/min/mg [McCleary 1988]; 9.5 µmol/min/mg (50°C, pH 4.8) [Calsavara 2001]; comparison of enzyme activity in isolated Saccharomyces cerevisiae strains from wines and musts with activity of the purified enzyme from commercial preparation of Aspergillus niger [Barbagallo 2004]; the enzyme has a specific activity of 1096438 unots/mg after 53fold purification, at 50°C [Chauve 2010]; 16.5 µmol/min/mg (pH 6.0, 60°C) [Ali 2016]
Function in Aspergillus niger: physiological function (expression of beta-glucosidase in the chloroplast genome of tobacco. The recombinant enzyme exhibits high enzymatic activity at pH 5, and at 40°C. Recombinant plants show a similar phenotype compared with the wild type plants) [Espinoza-Sanchez 2016]
Localisation in Aspergillus niger: extracellular [Abdel-Naby 1999, Wiseman 1982]; extracellular (variation in the number of isoforms, depending on culture medium used, due to proteolytic cleveage of a single polypeptide) [Rashid 1997]
Source tissue in Aspergillus niger: cell culture (3 isoenzmes, A, B and C) [Abdel-Naby 1999]; cell culture [Ohnishi 1998, Rashid 1997, Wiseman 1982]; commercial preparation (Novozym 188) [McCleary 1988, Dekker 1985]; commercial preparation (purified enzyme) [Barbagallo 2004]
Post-translational modification in Aspergillus niger: glycoprotein (carbohydrate content, w/w: 8.8 cellobiase A, 9.4 cellobiase B, 7.2 cellobiase C) [Abdel-Naby 1999]; glycoprotein [Wiseman 1982, Decker 2000]; glycoprotein (N-glycosylation) [Seidle 2004]
Variants in Aspergillus niger: W49A (site-directed mutagenesis, the mutation reduces the transglucosylation activity of the enzyme due to a large decrease in binding capacity for Glc at site +1 and an increase in binding ability at site-1, while the hydrolytic activity is only slightly decreased compared to the wild-type enzyme, the mutant shows altered kinetics, overview) [Seidle 2006]; W49D (site-directed mutagenesis, the mutation reduces the transglucosylation activity of the enzyme due to a large decrease in binding capacity for Glc at site +1 and an increase in binding ability at site-1, while the hydrolytic activity is only slightly decreased compared to the wild-type enzyme, the mutant shows altered kinetics, overview) [Seidle 2006]; W49G (site-directed mutagenesis, the mutation reduces the transglucosylation activity of the enzyme due to a large decrease in binding capacity for Glc at site +1 and an increase in binding ability at site-1, while the hydrolytic activity is only slightly decreased compared to the wild-type enzyme, the mutant shows altered kinetics, overview) [Seidle 2006]; W49N (site-directed mutagenesis, the mutation reduces the transglucosylation activity of the enzyme due to a large decrease in binding capacity for Glc at site +1 and an increase in binding ability at site-1, while the hydrolytic activity is only slightly decreased compared to the wild-type enzyme, the mutant shows altered kinetics, overview) [Seidle 2006]; D463A (the variant exhibits kinetic constants similar to the wild type enzyme) [Thongpoo 2013]; D487A (the variant exhibits kinetic constants similar to the wild type enzyme) [Thongpoo 2013]; D496A (the variant exhibits kinetic constants similar to the wild type enzyme) [Thongpoo 2013]; D501A (the variant exhibits kinetic constants similar to the wild type enzyme) [Thongpoo 2013]; E490A (the variant exhibits greatly reduced kcat and kcat/Km values toward the natural substrate cellobiose (67000 and 61000fold, respectively)) [Thongpoo 2013]
Subunits in Aspergillus niger: trimer (3 * 110000, SDS-PAGE) [Rashid 1997]; x * 130000, SDS-PAGE [Decker 2000]; dimer (2 * 120000, SDS-PAGE) [Seidle 2004]; dimer (2 * 91400, deduced from nucleotide sequence) [Seidle 2004]; x * 93000, SDS-PAGE, recombinant protein [Ali 2016]
Molecular weight in Aspergillus niger: 71000 Da (cellobiase C, SDS-PAGE) [Abdel-Naby 1999]; 80000 Da (cellobiase B, SDS-PAGE) [Abdel-Naby 1999]; 88000 Da (cellobiase A, SDS-PAGE) [Abdel-Naby 1999]; 110000 Da (3 * 110000, SDS-PAGE) [Rashid 1997]; 330000 Da (gel filtration) [Rashid 1997]; 118000 Da (SDS-PAGE) [McCleary 1988]; 130000 Da (x * 130000, SDS-PAGE) [Decker 2000]; 91400 Da (2 * 91400, deduced from nucleotide sequence) [Seidle 2004]; 120000 Da (2 * 120000, SDS-PAGE) [Seidle 2004]; 210000 Da (native-PAGE) [Seidle 2004]; 223000 Da (gel filtration) [Seidle 2004]
pH optimum in Aspergillus niger: 4 [Abdel-Naby 1999, Seidle 2004, Thongpoo 2013]; 4.5 (cellobiases A, B, C) [Abdel-Naby 1999]; 4.6-5.3 [Rashid 1997]; 4.5 [Dekker 1985, Calsavara 2001]; 4.8 [Decker 2000, Sorensen 2013]; 3.5 [Barbagallo 2004]; 4.5 (assay at) [Seidle 2006]; 6 [Ali 2016]
pH range in Aspergillus niger: 3-7 (approx. 30% of maximal activity at pH 3.0 and 65°C, approx. 5% of maximal activity at pH 6.0 and 65°C) [Calsavara 2001]; 3-6 (approx. 70% of maximal activity at pH 3.0, approx. 5% of maximal activity at pH 6.0) [Seidle 2004]; 4-7 (more than 85% of maximum activity) [Ali 2016]
Temperature optimum in Aspergillus niger: 55 °C (cellobiases A, B) [Abdel-Naby 1999]; 60 °C (cellobiase C) [Abdel-Naby 1999]; 70 °C [Rashid 1997, Murray 2004]; 70-75 °C [McCleary 1988]; 60-70 °C [Dekker 1985]; 65 °C [Calsavara 2001, Decker 2000]; 62 °C [Barbagallo 2004]; 25 °C (assay at) [Seidle 2006]; 60 °C [Sorensen 2013, Ali 2016]
Temperature range in Aspergillus niger: 40-75 °C (approx. 20% of maximal activity at 40°C and pH 4.5, approx. 15% of maximal activity at 70°C and pH 4.5) [Calsavara 2001]; 10-90 °C [Barbagallo 2004]
pI in Aspergillus niger: 4.2 (isoelectric focusing) [Decker 2000]
pH stability in Aspergillus niger: 2.5-9 (no loss of activity in 2 h at 4°C) [McCleary 1988]; 4-4.5 (stable within) [Dekker 1985]; 4-7.5 [Ali 2016]
Thermal stability in Aspergillus niger: 55 °C (half-life of cellobiase A: 27 min, cellobiase B: 32.3 min) [Abdel-Naby 1999]; 60 °C (half-life for cellobiase C: 45 min) [Abdel-Naby 1999]; 65 °C (stable up to) [McCleary 1988]; 60 °C (stable up to, 83% retaining activity after 48 h at pH 5.0) [Dekker 1985]; 60 °C [Wiseman 1982]; 40-55 °C (no loss of activity after 240 min) [Calsavara 2001]; 60 °C (approx. 15% loss of activity after 240 min) [Calsavara 2001]; 65 °C (approx. 70% loss of activity after 240 min) [Calsavara 2001]; 70 °C (complete loss of activity after 90 min) [Calsavara 2001]; 55 °C (30 min, more than 90% residual activity) [Ali 2016]; 65 °C (30 min, 90% residual activity) [Ali 2016]; 70 °C (30 min, loss of activity) [Ali 2016]
Stability in Aspergillus niger: stable to repeated freezing and thawing [McCleary 1988]; increased thermal stability by immobilization on concanavalin A-Sepharose, DEAE- or CM-Sephadex [Wiseman 1982]
Storage in Aspergillus niger: 20°C, purified enzyme in wine solution, stable for 12 days [Barbagallo 2004]
Crystal structure in Aspergillus niger: molecular modeling of structure [Ali 2016]
Cloning in Aspergillus niger: methanol-inducible expression of wild-type and mutant enzymes in Pichia pastoris strain X-33 [Seidle 2006]; expressed in Pichia pastoris strain Y11430 [Thongpoo 2013]; expression in Pichia pastoris [Ali 2016]
Purification in Aspergillus niger: to homogeneity, chromatography steps [Abdel-Naby 1999, Rashid 1997]; further purification of commercially available enzyme preparation, to homogeneity, chromatography steps [McCleary 1988]
Application in Aspergillus niger: nutrition (the enzyme is useful in enological applications during the final stages of alcoholic fermentations in addition to yeast strains, overview) [Barbagallo 2004]; synthesis (optimization of culture condition for production of beta-glucosidase from Aspergillus niger and subsequent use for hydrolysis of ginsenosides. Presence of wheat bran and KH2PO4 and stirring speed have significant effect on enzyme activity) [Hu 2008]; industry (beta-glucosidase is a key enzyme involved in sugar-enzyme platform for fuel ethanol production from lignocellulosic biomass) [Singhania 2013]
Names used in Aspergillus niger: cellobiase [Calsavara 2001]; A1 [Decker 2000]; BGs [Seidle 2004]; betaG [Barbagallo 2004]; the enzyme belongs to the glycosyl hydrolase family 3 [Seidle 2006]; SP188 (commercial preparation) [Chauve 2010]; beta-D-glucoside glucohydrolase [Singhania 2013]; Bgl [Singhania 2013]; BG1 [Ali 2016]; BGL1 [Ali 2016, Espinoza-Sanchez 2016]

References:
[Abdel-Naby 1999] Abdel-Naby, M.A.; Osman, M.Y.; Abdel-Fattah, A.F. Purification and properties of three cellobiases from Aspergillus niger A20 (1999), Appl. Biochem. Biotechnol., 76, 33-44.
[Ohnishi 1998] Ohnishi, M.; Okada, G.; Yazaki, T. Characterization of the subsite structure of the beta-glucosidase from Aspergillus niger, an aspect of the mechanism of carbohydrate recognition (1998), Carbohydr. Res., 308, 201-205.
[Rashid 1997] Rashid, M.H.; Siddiqui, K.S. Purification and characterization of a beta-glucosidase from Aspergillus niger (1997), Folia Microbiol. (Praha), 42, 544-550.
[McCleary 1988] McCleary, B.V.; Harrington, J. Purification of beta-D-glucosidase from Aspergillus niger (1988), Methods Enzymol., 160, 575-583.
[Dekker 1985] Dekker, R.F.H. Kinetic, inhibition, and stability properties of a commercial beta-D-glucosidase (cellobiase) preparation from Aspergillus niger and its suitability in the hydrolysis of lignocellulose (1985), Biotechnol. Bioeng., 28, 1438-1442.
[Wiseman 1982] Wiseman, A. Fungal and other beta-D-glucosidases - their properties and applications (1982), Enzyme Microb. Technol., 4, 73-78.
[Calsavara 2001] Calsavara, L.P.; De Moraes, F.F.; Zanin, G.M. Comparison of catalytic properties of free and immobilized cellobiase novozym 188 (2001), Appl. Biochem. Biotechnol., 91-93, 615-626.
[Decker 2000] Decker, C.H.; Visser, J.; Schreier, P. beta-Glucosidases from five black Aspergillus species: Study of their physico-chemical and biocatalytic properties (2000), J. Agric. Food Chem., 48, 4929-4936.
[Seidle 2004] Seidle, H.F.; Marten, I.; Shoseyov, O.; Huber, R.E. Physical and kinetic properties of the family 3 beta-glucosidase from Aspergillus niger which is important for cellulose breakdown (2004), Protein J., 23, 11-23.
[Barbagallo 2004] Barbagallo, R.N.; Spagna, G.; Palmeri, R.; Restuccia, C.; Giudici, P. Selection, characterization and comparison of beta-glucosidase from mould and yeasts employable for enological applications (2004), Enzyme Microb. Technol., 35, 58-66.
[Murray 2004] Murray, P.; Aro, N.; Collins, C.; Grassick, A.; Penttilae, M.; Saloheimo, M.; Tuohy, M. Expression in Trichoderma reesei and characterisation of a thermostable family 3 beta-glucosidase from the moderately thermophilic fungus Talaromyces emersonii (2004), Protein Expr. Purif., 38, 248-257.
[Seidle 2006] Seidle, H.F.; Allison, S.J.; George, E.; Huber, R.E. Trp-49 of the family 3 beta-glucosidase from Aspergillus niger is important for its transglucosidic activity: creation of novel beta-glucosidases with low transglucosidic efficiencies (2006), Arch. Biochem. Biophys., 455, 110-118.
[Hu 2008] Hu, J.N.; Zhu, X.M.; Lee, K.T.; Zheng, Y.N.; Li, W.; Han, L.K.; Fang, Z.M.; Gu, L.J.; Sun, B.S.; Wang, C.Y.; Sung, C.K. Optimization of ginsenosides hydrolyzing beta-glucosidase production from Aspergillus niger using response surface methodology (2008), Biol. Pharm. Bull., 31, 1870-1874.
[Chauve 2010] Chauve, M.; Mathis, H.; Huc, D.; Casanave, D.; Monot, F.; Lopes Ferreira, N. Comparative kinetic analysis of two fungal beta-glucosidases (2010), Biotechnol. Biofuels, 3, 3-3.
[Thongpoo 2013] Thongpoo, P.; McKee, L.S.; Araujo, A.C.; Kongsaeree, P.T.; Brumer, H. Identification of the acid/base catalyst of a glycoside hydrolase family 3 (GH3) beta-glucosidase from Aspergillus niger ASKU28 (2013), Biochim. Biophys. Acta, 1830, 2739-2749.
[Sorensen 2013] Sorensen, A.; Luebeck, M.; Luebeck, P.S.; Ahring, B.K. Fungal beta-glucosidases: a bottleneck in industrial use of lignocellulosic materials (2013), Biomolecules, 3, 612-631.
[Singhania 2013] Singhania, R.R.; Patel, A.K.; Sukumaran, R.K.; Larroche, C.; Pandey, A. Role and significance of beta-glucosidases in the hydrolysis of cellulose for bioethanol production (2013), Biores. Technol., 127, 500-507.
[Ali 2016] Ali, N.; Xue, Y.; Gan, L.; Liu, J.; Long, M. Purification, characterization, gene cloning and sequencing of a new beta-glucosidase from Aspergillus niger BE-2 (2016), Appl. Biochem. Microbiol., 52, 564-571 .
[Espinoza-Sanchez 2016] Espinoza-Sanchez, E.; Torres-Castillo, J.; Rascon-Cruz, Q.; Zavala-Garcia, F.; Sinagawa-Garcia, S. Production and characterization of fungal beta-glucosidase and bacterial cellulases by tobacco chloroplast transformation (2016), Plant Biotechnol. Rep., 10, 61-73 .